Myotubularin-related protein 3 (gene MTMR3, UniProt Q13615, HMDBP03045, locus 22q12.2); also called FYVE domain-containing dual specificity protein phosphatase 1, FYVE-DSP1, Zinc finger FYVE domain-containing protein 10

Organism: Homo sapiens
EC: 3.1.3.95
Location: Cytoplasm; Peripheral membrane protein; Membrane
General function: Involved in phosphatase activity
Specific function: Phosphatase that acts on lipids with a phosphoinositol headgroup. Has phosphatase activity towards phosphatidylinositol 3-phosphate and phosphatidylinositol 3,5-bisphosphate. May also dephosphorylate proteins phosphorylated on Ser, Thr, and Tyr residues.
Domains: FYVE (PF01363), Myotub-related (PF06602)

Reactions
Protein tyrosine phosphate + Water = protein tyrosine + Phosphate (experimental data)

Associated metabolites
Phosphate; Water

Gene Ontology
Biological process: small molecule metabolic process; phosphatidylinositol biosynthetic process; phosphatidylinositol dephosphorylation
Cellular component: nucleus; membrane; cytosol
Function: cation binding; hydrolase activity; ion binding; transition metal ion binding; zinc ion binding; phosphoric ester hydrolase activity; phosphatase activity; catalytic activity; phosphoprotein phosphatase activity; protein tyrosine phosphatase activity; binding; hydrolase activity, acting on ester bonds; metal ion binding
Molecular function: phosphatidylinositol-3-phosphatase activity; metal ion binding; protein serine/threonine phosphatase activity; protein tyrosine phosphatase activity
Process: metabolic process; cellular metabolic process; phosphorus metabolic process; phosphate metabolic process; dephosphorylation

References
PMID 15489334, PMID 18669648, PMID 19690332, PMID 10591208, PMID 18220336, PMID 16959974, PMID 15461802, PMID 9205841, PMID 8640223, PMID 10733931, PMID 9736772, PMID 11676921